# TMEM236
Organism: Homo sapiens
Identifier: Q5W0B7
Protein name: Transmembrane protein 236

Regulation collected from pathway and interaction resources:
1. AR (Androgen receptor) regulates transcription of TMEM236 [HTRIdb; PMID 20610535]

Intercellular roles and location: transmembrane